# dextromethorphan
Type: synthetic organic, approved drug

Targets:
GluN2C [GRIN2C] (channel blocker; pIC50 6.3; human; PMID 17303642)
TAS2R1 [TAS2R1] (agonist; human; PMID 20022913)
sigma receptor chaperone 1 [SIGMAR1] (agonist; pKi 6.3; human; PMID 10087012)